CD86 (CD86 molecule)
Signalling relations curated in SPIKE. Organism: Homo sapiens.

- Upstream: IRF3 regulates (effect not stated) CD86 by indirect. Extracted automatically from Kegg XML filespath:hsa04620
- Downstream: CD86 activates (+) CD28 by physical interaction [Riha 2010, PMID 21487479]
- Interacts with: CD28 [PMID 11021528, 21487479]; CTLA4 (Y2H) [PMID 9856951, 17145710]